Caption: Main signaling pathways in UPR/ER stress. The UPR has three main signaling branches. IRE1 pathway catalyzes the splicing of X-box-binding protein 1 (XBP1) mRNA and cleaves special mRNAs by regulated IRE1-dependent decay (RIDD). PERK phosphorylates and inactivates eukaryotic translation initiator factor 2α (eIF2α) resulting in the repression of protein translation and the transcription of apoptotic genes. ATF6 is transported to the Golgi apparatus and cleaved by the Site-1 and -2 Proteases (SiP1, S2P). Then it migrates to the nucleus and activates the transcription of chaperone genes.
Paper: Endoplasmic Reticulum Stress in Ischemic and Nephrotoxic Acute Kidney Injury. Mingjuan Yan, et al. Ann Med. 2018 Aug;50(5):381-390. PMC6333465, F1
Pathway figure: Main signaling pathways in UPR/ER stress
